Organism: Homo sapiens

Regulation collected from pathway and interaction resources:
1. Signalling regulators without a cited paper, each activates [this gene product]: CSF1 [Wang]
2. ETS1 (Protein C-ets-1) induces transcription of [this gene product] [ExTRI, NTNU.Curated, RegNetwork, TFactS, TRED, TRRUST, DoRothEA confidence A; PMID 12609849, 12732210, 14673175, 21931859, 23848403, 9874259]
3. GATA1 (Erythroid transcription factor) induces transcription of [this gene product] [ARACNe-GTEx, ExTRI, GEREDB, NTNU.Curated, TRRUST, DoRothEA confidence A; PMID 12609849, 12732210, 16141689, 8288642, 9874259]
4. MEIS1 (Homeobox protein Meis1) induces transcription of [this gene product] [ExTRI, GEREDB, NTNU.Curated, TRRUST, DoRothEA confidence D; PMID 12609849, 12732210, 15187018]
5. RUNX1 (Runt-related transcription factor 1) activates (majority of sources) or inhibits [this gene product] [ExTRI, GEREDB, Pavlidis2021, TRRUST, DoRothEA confidence D; PMID 17150917, 21129147, 23848403]
6. FLI1 (Friend leukemia integration 1 transcription factor) induces transcription of [this gene product] [ExTRI, TRRUST, DoRothEA confidence D; PMID 21931859, 23848403]
7. GATA3 (Trans-acting T-cell-specific transcription factor GATA-3) induces transcription of [this gene product] [CytReg, HTRI, HTRIdb, DoRothEA confidence D; PMID 19559773, 26227022]
8. PBX1 (Pre-B-cell leukemia transcription factor 1) induces transcription of [this gene product] [NTNU.Curated, TRRUST, DoRothEA confidence D; PMID 12609849, 15187018]
9. PKNOX1 (Homeobox protein PKNOX1) induces transcription of [this gene product] [ExTRI, NTNU.Curated, TRRUST, DoRothEA confidence D; PMID 12732210, 15187018]
10. AR (Androgen receptor) regulates transcription of [this gene product] [HTRIdb; PMID 20610535]
11. GLI1 (Transcription activator GLI1) represses transcription of [this gene product] [TFactS; PMID 19095649]
12. PBX2 (Pre-B-cell leukemia transcription factor 2) induces transcription of [this gene product] [TRRUST, DoRothEA confidence D; PMID 12609849]
13. TIAL1 (Nucleolysin TIAR) regulates transcription of [this gene product] [HTRIdb, TRRUST; PMID 9207209]
14. USF1 (Upstream stimulatory factor 1) induces transcription of [this gene product] [ExTRI, RegNetwork, TRED, TRRUST, DoRothEA confidence A; PMID 15187018]
15. USF2 (Upstream stimulatory factor 2) induces transcription of [this gene product] [ExTRI, RegNetwork, TRED, TRRUST, DoRothEA confidence A; PMID 15187018]
16. Binding partners, no direction known: CXCL12 [BioGRID, HINT; PMID 10233851, 28381538]; [this gene product] [BioGRID, HINT, HPRD, Lit-BM-17; PMID 7547867, 7835432, 8031770, 26391892, 28381538, 19805618]; SRGN [HPRD, SPIKE; PMID 8613703, 16713569]

Intercellular roles and location: extracellular, intracellular, ligand, secreted

Target: PF4
Identifier: P02776
Protein name: Platelet factor 4